Proteomic alterations in early stage cervical cancer
Proteomic alterations in early stage cervical cancer. Coşkun Güzel, et al. Oncotarget. 2018 Apr 6;9(26):18128-18147. PMC5915062, Figure 5

The pathway analysis resulted in the finding of the network “DNA Replication, Recombination, and Repair” containing 27 out of the 140 significant proteins. The network itself consists of 35 proteins. The up-regulated proteins in late stage cervical cancer are marked red and two proteins which were up-regulated in healthy epithelial cells are indicated with a green color. The intensity of the color (red or green) relates to fold-change. Proteins (n = 5) indicated with a red asterisk have been identified minimal once (99% protein- and 95% peptide probability with at least one peptide) by LCM, although not differential. The symbols shown in the network are explained at http://www.qiagenbioinformatics.com/products/ingenuity-pathway-analysis

Possible Homo sapiens genes, matched automatically to the figure's text: FEN1, SMC2, PCNA, PRKDC, MCM7, NELFE, MCM3, MCM6, SMARCA5, TACC2, MCM2, MCM4, FMR1, RBM39, MCM5, RRM2, MTHFD1, AKAP13, PLAA, PDIA3, MYO1E, TAP1, MRM3, CALR, RFC2, RFC3
